An enzyme

## Reaction
* ATP + a long-chain fatty acid + holo-[(phenol)carboxyphthiodiolenone synthase] = AMP + diphosphate + a long-chain acyl-[(phenol)carboxyphthiodiolenone synthase] (overall reaction)
* (1a) ATP + a long-chain fatty acid = diphosphate + a long-chain fatty-acyl adenylate ester
* (1b) a long-chain fatty-acyl adenylate ester + holo-[(phenol)carboxyphthiodiolenone synthase] = AMP + a long-chain acyl-[(phenol)carboxyphthiodiolenone synthase]

## Substrates
* ATP; long-chain fatty acid; holo-[(phenol)carboxyphthiodiolenone synthase]; long-chain fatty-acyl adenylate ester

## Products
* AMP; diphosphate; long-chain acyl-[(phenol)carboxyphthiodiolenone synthase]; long-chain fatty-acyl adenylate ester

This enzyme is long-chain fatty acid adenylase/transferase FadD26.
EC 6.2.1.59
Class: Ligases > Forming carbon-sulfur bonds > Acid-thiol ligases
Systematic name: long-chain fatty acid:holo-[(phenol)carboxyphthiodiolenone synthase] ligase (AMP-forming)
Also called: FadD26

## Comment
* The enzyme, present in pathogenic species of mycobacteria, participates in the pathway for biosynthesis of phthiocerols. It catalyses the adenylation of the long-chain fatty acids arachidate (C20) or behenate (C22) [1] and potentially the very-long-chain fatty acid lignocerate (C24) [2]. The activated fatty acids are then loaded to EC 2.3.1.292, (phenol)carboxyphthiodiolenone synthase.

## Orthologs
* long-chain fatty acid adenylase/transferase FadD26 (fadD26, K12426)

## History
* EC 6.2.1.59 created 2019

## References
* Azad AK et al. Gene knockout reveals a novel gene cluster for the synthesis of a class of cell wall lipids unique to pathogenic mycobacteria. J Biol Chem 272:16741-5 (1997) PMID:9201977
* Simeone R et al. Delineation of the roles of FadD22, FadD26 and FadD29 in the biosynthesis of phthiocerol dimycocerosates and related compounds in Mycobacterium tuberculosis. FEBS J 277:2715-25 (2010) PMID:20553505
* Vergnolle O et al. Biosynthesis of cell envelope-associated phenolic glycolipids in Mycobacterium marinum. J Bacteriol 197:1040-50 (2015) PMID:25561717
